MNXR109627: R05486

Reaction: hydrogen sulfide (MNXM1366460) + 2 H(+) (MNXM1) + diethylphosphate (MNXM5127) = O,O-diethyl hydrogen thiophosphate (MNXM4569) + H2O (WATER)
Mass and charge balanced.
Compounds:
- hydrogen sulfide (MNXM1366460; chebi:29919), HS, charge -1, SMILES [H][S-]
- H(+) (MNXM1; mnx:PROTON), H, charge 1, SMILES [H+]
- diethylphosphate (MNXM5127; chebi:140537), C4H10O4P, charge -1, SMILES CCOP(=O)([O-])OCC
- O,O-diethyl hydrogen thiophosphate (MNXM4569; chebi:28006), C4H11O3PS, charge 0, SMILES CCOP(O)(=S)OCC
- H2O (WATER; mnx:WATER), H2O, charge 0, SMILES [H]O[H]
EC numbers: 3.13.1

The same reaction in each source database:
- KEGG R05486: Diethylthiophosphoric acid + H2O <=> Diethylphosphoric acid + Hydrogen sulfide
- MetaCyc PHOSPHO-DETHIO-RXN: diethylthiophosphate + H2O => diethylphosphate + hydrogen sulfide
- ModelSEED rxn03782 (R05486): H2O + DETP = H+ + H2S + Diethylphosphoric acid
